# Ice, CG7788 gene product from transcript CG7788-RA (Drosophila melanogaster)

Lipid-related gene in the LIPID MAPS Proteome Database (LMP008856). Gene ID 43514. UniProt O01382.

Synonyms: caspase 3; CG7788; crice; Dmel\CG7788; drice; drIce; drICE; Drice; DrIce; DrICE; DRICE; Drive; ice; ICE
Alternate names: CG7788-PA; Ice; Ice-PA; caspase-3; drice; interleukin-1beta-converting enzyme
Map Location: 99C1-99C1
EC Number: 3.4.22.-
Domains: Caspase-like domain; Peptidase C14, ICE, catalytic subunit p20; Peptidase C14, ICE, catalytic subunit p20, active site; Peptidase C14, caspase domain; Peptidase C14, caspase non-catalytic subunit p10; Peptidase C14A, caspase precursor p45, core